Organism: Homo sapiens

Regulation collected from pathway and interaction resources:
- E2F4 (Transcription factor E2F4) regulates transcription of [this gene product] [HTRIdb; PMID 17531812]

Intercellular roles and location: cell surface, transmembrane

Target: LIM2
Identifier: P55344
Protein name: Lens fiber membrane intrinsic protein